Text mining of the figure suggests these Homo sapiens genes: NF1, EGFR, VILL, VIL1, ERBB2, PTEN
Text mining of the figure suggests these Mus musculus genes: lg, Nf1, Egfr, Vill, Vil1, Erbb2, ras, Pten

Caption: Critical RTK structure and signaling pathways in GBM. (A) RTK structure. The 5 RTK families most studied in GBM are shown. The variants with GBM genetic alterations are listed below the family names. All RTKs have a similar molecular architecture, which is characterized by an extracellular domain, a single transmembrane region and a cytoplasmic region consisting of a juxtamembrane domain, a tyrosine kinase (TK) domain and the carboxy terminal (modified from Lemmon, et al., with permission). (B) RTK signaling pathway. RTKs can be activated through ligand-dependent or ligand-independent mechanisms, leading to receptor dimerization and phosphorylation at the TK domains. RTK phosphorylation further triggers downstream signaling pathways that activate or repress genes involved in proliferation, invasion, survival and carcinogenesis. An elevation of the RTK-mediated RAS and PI3K signaling pathway (RTK/RAS/PI3K) is the most frequent signaling alteration, occurring in about 90% of GBM patient specimens. As in other cancer types, additional mutation, or deletion of tumor suppressor genes such as NF1 and PTEN further accelerates RTK/RAS/PI3K activity, promoting glioma initiation and malignant progression.
Paper: Receptor tyrosine kinases as druggable targets in glioblastoma: Do signaling pathways matter?. Anna Qin, et al. Neurooncol Adv. 2021 Jan-Dec;3(1):vdab133. PMC8598918, F1
Pathway figure: Receptor tyrosine kinases as druggable targets in glioblastoma: Do signaling pathways matter?
